# N-Hydroxycadaverine + Succinyl-CoA <=> N1-Hydroxy-N1-succinylcadaverine + CoA
KEGG reaction R13599

Equation
N-Hydroxycadaverine + Succinyl-CoA <=> N1-Hydroxy-N1-succinylcadaverine + CoA

Pathways
Biosynthesis of various siderophores (map00975)
Metabolic pathways (map01100)
Biosynthesis of secondary metabolites (map01110)

Modules
Deferoxamine biosynthesis, lysine => deferoxamine E/B (M01053)

Enzymes
(EC 2.3.1.-)

Orthologs
hydroxycadaverine acyltransferase (desC, K28683)
